a triacylglycerol + H2O = a 1,2-diacylglycerol + a fatty acid + H(+)
Rhea reaction RHEA:35667

Left side:
- a triacylglycerol [triglyceride]: CHEBI:17855; formula C6H5O6R3, charge 0; SMILES [1*]C(=O)OCC(COC([3*])=O)OC([2*])=O
- H2O [water]: CHEBI:15377; formula H2O, charge 0; SMILES O
Right side:
- a 1,2-diacylglycerol [1,2-diglyceride]: CHEBI:49172; formula C5H6O5R2, charge 0; SMILES [1*]C(=O)OCC(CO)OC([2*])=O
- a fatty acid [fatty acid anion]: CHEBI:28868; formula CO2R, charge -1; SMILES *C(=O)[O-]
- H(+) [hydron]: CHEBI:15378; formula H, charge 1; SMILES [H+]
Reaction SMILES (left to right): [1*]C(=O)OCC(COC([3*])=O)OC([2*])=O.[H]O[H]>>[1*]C(=O)OCC(CO)OC([2*])=O.*C(=O)[O-].[H+]
Status: approved, chemically balanced.
Gene Ontology function: GO:0004806 triacylglycerol lipase activity
Specific form of: a triacylglycerol + H2O = a diacylglycerol + a fatty acid + H(+) (RHEA:12044)
General form of 6 reaction(s):
- 1,2-di-(9Z-octadecenoyl)-glycerol + (9Z)-octadecenoate + H(+) = 1,2,3-tri-(9Z-octadecenoyl)-glycerol + H2O (RHEA:38379)
- 1,2,3-tri-(9Z-octadecenoyl)-glycerol + H2O = 1,2-di-(9Z-octadecenoyl)-sn-glycerol + (9Z)-octadecenoate + H(+) (RHEA:39931)
- 1,2,3-trioctanoylglycerol + H2O = 1,2-dioctanoyl-sn-glycerol + octanoate + H(+) (RHEA:40047)
- a triacyl-sn-glycerol + H2O = a 1,2-diacylglycerol + a fatty acid + H(+) (RHEA:44864)
- 1,2,3-tri-(5Z,8Z,11Z,14Z-eicosatetraenoyl)-glycerol + H2O = 1,2-di-(5Z,8Z,11Z,14Z-eicosatetraenoyl)-glycerol + (5Z,8Z,11Z,14Z)-eicosatetraenoate + H(+) (RHEA:63432)
- 1,2,3-(4Z,7Z,10Z,13Z,16Z,19Z-docosahexaenoyl)-glycerol + H2O = 1,2-di-(4Z,7Z,10Z,13Z,16Z,19Z-docosahexaenoyl)-glycerol + (4Z,7Z,10Z,13Z,16Z,19Z)-docosahexaenoate + H(+) (RHEA:63436)

Enzymes curated in Swiss-Prot (11 proteins, 5 organisms):
- Homo sapiens (Human): LIPA, Lysosomal acid lipase/cholesteryl ester hydrolase (P38571; physiological direction left-to-right; experimental; PMID:7204383, PMID:15269241, PMID:8112342); PNPLA4, Patatin-like phospholipase domain-containing protein 4 (P41247; physiological direction left-to-right; experimental; PMID:15955102, PMID:17603008); LIPN, Lipase member N (Q5VXI9; physiological direction left-to-right; curator inference; PMID:17562024); PNPLA2, Patatin-like phospholipase domain-containing protein 2 (Q96AD5; physiological direction left-to-right; experimental; PMID:17603008)
- Mus musculus (Mouse): Lipn, Lipase member N (Q3U4B4; physiological direction left-to-right; curator inference; PMID:20598663); Pnpla2, Patatin-like phospholipase domain-containing protein 2 (Q8BJ56; physiological direction left-to-right; experimental; PMID:23066022); Lipa, Lysosomal acid lipase/cholesteryl ester hydrolase (Q9Z0M5; physiological direction left-to-right; by similarity)
- Bos taurus (Bovine): PNPLA2, Patatin-like phospholipase domain-containing protein 2 (Q2KI18; physiological direction left-to-right; by similarity)
- Macaca fascicularis (Crab-eating macaque) (Cynomolgus monkey): LIPA, Lysosomal acid lipase/cholesteryl ester hydrolase (Q4R4S5; physiological direction left-to-right; by similarity)
- Rattus norvegicus (Rat): Pnpla2, Patatin-like phospholipase domain-containing protein 2 (P0C548; physiological direction left-to-right; by similarity); Lipa, Lysosomal acid lipase/cholesteryl ester hydrolase (Q64194; physiological direction left-to-right; by similarity)

Literature: PMID:9442064, PMID:2243091
